# S-adenosyl-L-methionine:desmethylxanthohumol 6'-O-methyltransferase
KEGG reaction R08004

Equation
Desmethylxanthohumol + S-Adenosyl-L-methionine <=> Xanthohumol + S-Adenosyl-L-homocysteine

Compounds
S-Adenosyl-L-methionine (C00019, C15H22N6O5S)
S-Adenosyl-L-homocysteine (C00021, C14H20N6O5S)
Desmethylxanthohumol (C16416, C20H20O5)
Xanthohumol (C16417, C21H22O5)

Substrate-product pairs
Desmethylxanthohumol / Xanthohumol (RC00392)

Pathways
Flavonoid biosynthesis (map00941)

Enzymes
desmethylxanthohumol 6'-O-methyltransferase (EC 2.1.1.338)

Orthologs
desmethylxanthohumol 6'-O-methyltransferase (OMT1, K21581)

Comment
O-methyltransferase

Cross-references
RHEA: 51699
